Organism: Homo sapiens
Source: TRRUST v2
Content: regulatory links found by sentence-based text mining and checked by hand

Activated targets (4):
- HRAS (HRas proto-oncogene, GTPase): PMID 21931711
- MMP1 (matrix metallopeptidase 1): PMID 19028685
- MMP14 (matrix metallopeptidase 14): PMID 15528467
- TSG101 (tumor susceptibility 101): PMID 21556761

Targets, direction not stated (4):
- CD4 (CD4 molecule): PMID 7760814
- CLCNKA (chloride voltage-gated channel Ka): PMID 10982849, 11473619
- HTR1A (5-hydroxytryptamine receptor 1A): PMID 8626793
- MMP9 (matrix metallopeptidase 9): PMID 16148153

Transcription factor: MAZ (MYC associated zinc finger protein)
